guanosine(34) in tRNA(Tyr) + queuine = queuosine(34) in tRNA(Tyr) + guanine
Rhea reaction RHEA:78299

Left side:
- guanosine(34) in tRNA(Tyr): GENERIC:19057; reactive part GMP residue (CHEBI:74269, position 34)
- queuine: CHEBI:17433; formula C12H15N5O3, charge 0; SMILES Nc1nc2[nH]cc(CN[C@H]3C=C[C@H](O)[C@@H]3O)c2c(=O)[nH]1
Right side:
- queuosine(34) in tRNA(Tyr): GENERIC:19044; reactive part queuosine 5'-phosphate residue (CHEBI:194431, position 34)
- guanine: CHEBI:16235; formula C5H5N5O, charge 0; SMILES Nc1nc2[nH]cnc2c(=O)[nH]1
Reaction SMILES (left to right): *O[C@H]1[C@@H](O)[C@H](N2C=NC3=C2N=C(N)NC3=O)O[C@@H]1COP(*)(=O)[O-].NC1=NC2=C(C(=O)N1)C(CN[C@H]1C=C[C@H](O)[C@@H]1O)=CN2>>*O[C@H]1[C@@H](O)[C@H](N2C=C(CN[C@H]3C=C[C@H](O)[C@@H]3O)C3=C2N=C(N)NC3=O)O[C@@H]1COP(*)(=O)[O-].NC1=NC2=C(N=CN2)C(=O)N1
Status: approved, chemically balanced.
Gene Ontology function: GO:0008479 tRNA-guanosine(34) queuine transglycosylase activity
Specific form of: guanosine(34) in tRNA + queuine = queuosine(34) in tRNA + guanine (RHEA:16633)

Literature: PMID:7601103
